Maltose/maltodextrin import ATP-binding protein MalK (malK, PA2341)

Organism: Pseudomonas aeruginosa PAO1
Location: Cell inner membrane; Peripheral membrane protein
General function: Involved in nucleotide binding
Specific function: Part of the ABC transporter complex MalEFGK involved in maltose/maltodextrin import. Responsible for energy coupling to the transport system

Gene Ontology
Component: ATP-binding cassette (ABC) transporter complex; cell part; macromolecular complex; membrane; protein complex
Function: adenyl nucleotide binding; adenyl ribonucleotide binding; alpha-glucoside transmembrane transporter activity; ATP binding; ATPase activity; binding; carbohydrate transmembrane transporter activity; catalytic activity; glucoside transmembrane transporter activity; hydrolase activity; hydrolase activity, acting on acid anhydrides; hydrolase activity, acting on acid anhydrides, catalyzing transmembrane movement of substances; hydrolase activity, acting on acid anhydrides, in phosphorus-containing anhydrides; maltose transmembrane transporter activity; maltose-transporting ATPase activity; nucleoside binding; nucleoside-triphosphatase activity; nucleotide binding; purine nucleoside binding; pyrophosphatase activity; substrate-specific transmembrane transporter activity; sugar transmembrane transporter activity; transmembrane transporter activity; transporter activity
Process: alpha-glucoside transport; carbohydrate transport; establishment of localization; glucoside transport; maltose transport; transport